# CYP3 family
Organism: Homo sapiens
Source: scConnect, family

Members (4):
CYP3A4, CYP3A43, CYP3A5, CYP3A7